# C1x-C8x:C8y+*-*+C8x:C1x-C8x; C1x-C8x:O7x+*-*+C8y:C1x-C8x; C7x-C8y:O6a+O7x+*+*-*+*+C8x+O2a:C8y-C8y; C8y-C8y:C1x+*-*+O5x:C8y+C8y-C8y+C8y; C8y-C8y:O6a+*-*+C8x:C8y+O7x-C8y+O2x; O6a-O5x:C7x+*-*+C8y:*-*
KEGG reaction class RC03161 (atom-type changes at the reaction centre, the different atoms and the matched atoms)

## Substrate-product pairs
O-Methylsterigmatocystin / Aflatoxin G1
Dihydro-O-methylsterigmatocystin / Aflatoxin G2

## Reactions
O-Methylsterigmatocystin <=> Aflatoxin G1 (R10483)
Dihydro-O-methylsterigmatocystin <=> Aflatoxin G2 (R10482)

## Pathways
Aflatoxin biosynthesis (rn00254)
Metabolic pathways (rn01100)
Biosynthesis of secondary metabolites (rn01110)
